SynGO synapse annotation of Asic2
GO-CAM causal activity model. Organism: Mus musculus.
Rationale: Figure 1b: Hippocampal slices cotransfected with HA-ASIC2a showed localization to dendritic shafts and spines. Figure 1d: ASIC2 identified in synaptosomes prepared from Myc-ASIC2a transgenic mice. Figure 2: ASIC2a associates with PSD-95 through its PDZ-binding domain. Figure 3: PSD-95 increases ASIC2a in spines. Figure 5: Endogenous ASIC2 enriches in synaptosomes and coimmunoprecipitates with ASIC1. Figure 8: Eliminating ASIC2 decreases the density of dendritic spines. Based on the known transmembrane topology of this protein, "integral component of ... membrane" term was selected.. Experimental description: "Representative Western blots of total lysate (L) and synaptosomal fraction (S) of whole brain from wild-type and Myc-ASIC2a transgenic mice."
Gene products: Asic2

Annotated activities:
1. activity of Asic2 [cell fractionation, cell-based assay, confocal microscopy, knockout, qualitative western immunoblotting: PMID 19571134]
   occurs in: postsynaptic density membrane [PMID 19571134]